A human disease entry

Genes
* ACAD8 (acyl-CoA dehydrogenase family member 8)

Pathways
* Valine, leucine and isoleucine degradation (hsa00280)

Networks
* Valine, leucine and isoleucine degradation (nt06024)

The disease described above: Isobutyryl-CoA dehydrogenase deficiency
KEGG disease H01279
Category: Inherited metabolic disorder

Isobutyryl-CoA dehydrogenase (IBD) deficiency is a rare inborn error of valine metabolism. The patients present dilated cardiomyopathy, anemia, and carnitine deficiency. Mutations in the ACAD8 gene cause IBD deficiency.

Classification
* Human diseases in ICD-11 classification > 05 Endocrine, nutritional or metabolic diseases > Metabolic disorders > Inborn errors of metabolism > 5C50  Inborn errors of amino acid or other organic acid metabolism
* Pathway-based classification of diseases > Amino acid metabolism > nt06024  Valine, leucine and isoleucine degradation

Cross-references
* ICD-11: 5C50.DY
* MeSH: C535541
* OMIM: 611283

References
* Nguyen TV et al. Identification of isobutyryl-CoA dehydrogenase and its deficiency in humans. Mol Genet Metab 77:68-79 (2002) doi:10.1016/S1096-7192(02)00152-X
* Pedersen CB et al. Variations in IBD (ACAD8) in children with elevated C4-carnitine detected by tandem mass spectrometry newborn screening. Pediatr Res 60:315-20 (2006) doi:10.1203/01.pdr.0000233085.72522.04
